Organism: Rattus norvegicus
Source: PhosphoSitePlus regulatory sites

Modified sites with a known effect (1):
- T509 phosphorylation: PVFDLTTtPKGGTPA | function: molecular association, regulation | protein binding: TUBB3 (disrupted); SLC25A5 (disrupted); CRMP-2 (disrupted); CRMP-1 (disrupted); PIN1 (induced); SLC25A4 (disrupted); DYRK1A (disrupted) | PMID 18220421

Protein: Dpysl3 (dihydropyrimidinase-like 3)
Protein type: Hydrolase
UniProt: Q62952
